Functional roles, each with the reactions it catalyses.

3-oxoacyl-[acyl-carrier protein] reductase (EC 1.1.1.100)
  rxn05336: NADP + 2 H+ + R-3-hydroxypalmitoyl-acyl-carrierprotein- <=> NADPH + 3-oxohexadecanoyl-acp
  rxn05337: NADP + D-3-Hydroxyhexanoyl-[acp] <=> NADPH + 3-Oxohexanoyl-[acp]
  rxn05338: NADP + (R)-3-Hydroxydecanoyl-[acyl-carrier protein] <=> NADPH + H+ + 3-oxodecanoyl-acp
  rxn05339: NADP + (R)-3-Hydroxybutanoyl-[acyl-carrier protein] <=> NADPH + Acetoacetyl-ACP
  rxn05340: NADP + D-3-Hydroxydodecanoyl-[acp] <=> NADPH + 3-oxododecanoyl-acp
  rxn05341: NADP + (R)-3-Hydroxyoctanoyl-[acyl-carrier protein] <=> NADPH + H+ + 3-oxooctanoyl-acp
  rxn05342: NADP + HMA <=> NADPH + 3-oxotetradecanoyl-acp
  rxn05360: NADPH + H+ + 4-methyl-3-oxo-hexanoyl-ACP <=> NADP + 4-methyl-3-hydroxy-hexanoyl-ACP
  rxn05364: NADPH + H+ + 6-methyl-3-oxo-octanoyl-ACP <=> NADP + 6-methyl-3-hydroxy-octanoyl-ACP
  rxn05368: NADPH + H+ + 8-methyl-3-oxo-decanoyl-ACP <=> NADP + 8-methyl-3-hydroxy-decanoyl-ACP
  rxn05372: NADPH + H+ + 10-methyl-3-oxo-dodecanoyl-ACP <=> NADP + 10-methyl-3-hydroxy-dodecanoyl-ACP
  rxn05376: NADPH + H+ + 12-methyl-3-oxo-tetra-decanoyl-ACP <=> NADP + 12-methyl-3-hydroxy-tetra-decanoyl-ACP
  rxn05380: NADPH + H+ + 14-methyl-3-oxo-hexa-decanoyl-ACP <=> NADP + 14-methyl-3-hydroxy-hexa-decanoyl-ACP
  rxn05385: NADPH + H+ + 5-methyl-3-oxo-hexanoyl-ACP <=> NADP + 5-methyl-3-hydroxy-hexanoyl-ACP
  rxn05389: NADPH + H+ + 7-methyl-3-oxo-octanoyl-ACP <=> NADP + 7-methyl-3-hydroxy-octanoyl-ACP
  rxn05393: NADPH + H+ + 9-methyl-3-oxo-decanoyl-ACP <=> NADP + 9-methyl-3-hydroxy-decanoyl-ACP
  rxn05397: NADPH + H+ + 11-methyl-3-oxo-dodecanoyl-ACP <=> NADP + 11-methyl-3-hydroxy-dodecanoyl-ACP
  rxn05401: NADPH + H+ + 13-methyl-3-oxo-tetra-decanoyl-ACP <=> NADP + 13-methyl-3-hydroxy-tetra-decanoyl-ACP
  rxn05405: NADPH + H+ + 15-methyl-3-oxo-hexa-decanoyl-ACP <=> NADP + 15-methyl-3-hydroxy-hexa-decanoyl-ACP
  rxn05410: NADPH + H+ + 4-methyl-3-oxo-pentanoyl-ACP <=> NADP + 4-methyl-3-hydroxy-pentanoyl-ACP
  rxn05414: NADPH + H+ + 6-methyl-3-oxo-heptanoyl-ACP <=> NADP + 6-methyl-3-hydroxy-heptanoyl-ACP
  rxn05418: NADPH + H+ + 8-methyl-3-oxo-nonanoyl-ACP <=> NADP + 8-methyl-3-hydroxy-nonanoyl-ACP
  rxn05422: NADPH + H+ + 10-methyl-3-oxo-undecanoyl-ACP <=> NADP + 10-methyl-3-hydroxy-undecanoyl-ACP
  rxn05426: NADPH + H+ + 12-methyl-3-oxo-tridecanoyl-ACP <=> NADP + 12-methyl-3-hydroxy-tridecanoyl-ACP
  rxn05430: NADPH + H+ + 14-methyl-3-oxo-pentadecanoyl-ACP <=> NADP + 14-methyl-3-hydroxy-pentadecanoyl-ACP
  rxn05461: NADPH + H+ + 3-Oxooctodecanoyl-ACP <=> NADP + 3-Hydroxyoctodecanoyl-ACP

These steps belong to the SEED subsystem CBSS-164757.7.peg.5020.
Class: Clustering-based subsystems > metabolism of linear and branched-chain alkanes, nitroalkanes and may be cyclic ketones, alkenoic acids